AMP biosynthesis via de novo pathway in Coxiella burnetii (strain CbuK_Q154) (Coxiella burnetii (strain Q154))

Class: Purine metabolism

Sub-pathway: AMP from IMP
Step 1 of 2: Adenylosuccinate synthetase, gene purA (CbuK_0844), UniProt B6J734, EC 6.3.4.4
  IMP + L-aspartate + GTP = N(6)-(1,2-dicarboxyethyl)-AMP + GDP + phosphate + 2 H(+) [RHEA:15753]
  Cofactors: Mg(2+)
  Location: Cytoplasm
  Evidence for the pathway: by sequence model
